RHEA:73695: dADP(out) + phosphate(in) + H(+)(out) = dADP(in) + phosphate(out) + H(+)(in)

Left side:
- dADP [dADP(3−)] (outside): CHEBI:57667; formula C10H12N5O9P2, charge -3; SMILES Nc1ncnc2c1ncn2[C@H]1C[C@H](O)[C@@H](COP(=O)([O-])OP(=O)([O-])[O-])O1
- phosphate [hydrogenphosphate] (inside): CHEBI:43474; formula HO4P, charge -2; SMILES O=P([O-])([O-])O
- H(+) [hydron] (outside): CHEBI:15378; formula H, charge 1; SMILES [H+]
Right side:
- dADP [dADP(3−)] (inside): CHEBI:57667; formula C10H12N5O9P2, charge -3; SMILES Nc1ncnc2c1ncn2[C@H]1C[C@H](O)[C@@H](COP(=O)([O-])OP(=O)([O-])[O-])O1
- phosphate [hydrogenphosphate] (outside): CHEBI:43474; formula HO4P, charge -2; SMILES O=P([O-])([O-])O
- H(+) [hydron] (inside): CHEBI:15378; formula H, charge 1; SMILES [H+]
Reaction SMILES (left to right): NC1=NC=NC2=C1N=CN2[C@H]1C[C@H](O)[C@@H](COP(=O)([O-])OP(=O)([O-])[O-])O1.O=P([O-])([O-])O.[H+]>>NC1=NC=NC2=C1N=CN2[C@H]1C[C@H](O)[C@@H](COP(=O)([O-])OP(=O)([O-])[O-])O1.O=P([O-])([O-])O.[H+]
Status: approved, transport across a membrane, chemically balanced.

Enzymes curated in Swiss-Prot (10 proteins, 7 organisms):
- Homo sapiens (Human): SLC25A24, Mitochondrial adenyl nucleotide antiporter SLC25A24 (Q6NUK1; experimental; PMID:15123600); SLC25A23, Mitochondrial adenyl nucleotide antiporter SLC25A23 (Q9BV35; experimental; PMID:15123600)
- Bos taurus (Bovine): SLC25A24, Mitochondrial adenyl nucleotide antiporter SLC25A24 (A5PJZ1; by similarity)
- Danio rerio (Zebrafish) (Brachydanio rerio): slc25a24, Mitochondrial adenyl nucleotide antiporter SLC25A24 (Q66L49; by similarity)
- Mus musculus (Mouse): Slc25a23, Mitochondrial adenyl nucleotide antiporter SLC25A23 (Q6GQS1; by similarity); Slc25a24, Mitochondrial adenyl nucleotide antiporter SLC25A24 (Q8BMD8; by similarity)
- Oryctolagus cuniculus (Rabbit): SLC25A24, Mitochondrial adenyl nucleotide antiporter SLC25A24 (O18757; by similarity)
- Xenopus laevis (African clawed frog): slc25a24-b, Mitochondrial adenyl nucleotide antiporter SLC25A24-B (Q7T0U6; by similarity); slc25a24-a, Mitochondrial adenyl nucleotide antiporter SLC25A24-A (Q7ZY36; by similarity)
- Xenopus tropicalis (Western clawed frog) (Silurana tropicalis): slc25a24, Mitochondrial adenyl nucleotide antiporter SLC25A24 (Q5XHA0; by similarity)

Literature: PMID:15123600
